Equation: 4alpha,5beta-5,20-epoxytax-11-ene-4,9-diol + 2-oxoglutarate + O2 = 4alpha-hydroxy-5beta-5,20-epoxytax-11-en-9-one + succinate + CO2 + H2O
Left side:
- 4alpha,5beta-5,20-epoxytax-11-ene-4,9-diol [4α,5β,9α-5,20-epoxytax-11-ene-4,9-diol]: CHEBI:229708; formula C20H32O3, charge 0; SMILES CC1=C2C[C@H](O)[C@]3(C)CC[C@H]4OC[C@@]4(O)[C@H]3C[C@H](CC1)C2(C)C
- 2-oxoglutarate [2-oxoglutarate(2−)]: CHEBI:16810; formula C5H4O5, charge -2; SMILES O=C([O-])CCC(=O)C(=O)[O-]
- O2 [dioxygen]: CHEBI:15379; formula O2, charge 0; SMILES O=O
Right side:
- 4alpha-hydroxy-5beta-5,20-epoxytax-11-en-9-one [4α-hydroxy-5β-5,20-epoxytax-11-en-9-one]: CHEBI:232081; formula C20H30O3, charge 0; SMILES CC1=C2CC(=O)[C@]3(C)CC[C@H]4OC[C@@]4(O)[C@H]3C[C@H](CC1)C2(C)C
- succinate [succinate(2−)]: CHEBI:30031; formula C4H4O4, charge -2; SMILES O=C([O-])CCC(=O)[O-]
- CO2 [carbon dioxide]: CHEBI:16526; formula CO2, charge 0; SMILES O=C=O
- H2O [water]: CHEBI:15377; formula H2O, charge 0; SMILES O
Reaction SMILES (left to right): [H][C@]12CCC(C)=C(C[C@H](O)[C@]3(C)CC[C@H]4OC[C@@]4(O)[C@@]3([H])C1)C2(C)C.O=C([O-])CCC(=O)C(=O)[O-].O=O>>[H][C@]12CC/C(C)=C(/CC(=O)[C@]3(C)CC[C@@]4([H])OC[C@@]4(O)[C@@]3([H])C1)C2(C)C.O=C([O-])CCC(=O)[O-].O=C=O.[H]O[H]
Status: approved, chemically balanced.

Enzymes curated in Swiss-Prot (1 proteins, 1 organisms):
- Taxus chinensis (Chinese yew) (Taxus wallichiana var. chinensis): T9aO (A0AA38GMP9; physiological direction left-to-right; experimental; PMID:37897038)

Literature: PMID:37897038

Enzyme classification: EC 1.14.20.16, 4alpha,5beta-5,20-epoxytax-11-ene-4,9-diol 9-dehydrogenase
Cross-references: MetaCyc RXN-24304; KEGG R13443
Rhea entry RHEA:82111.
